Genistein
Fundulus heteroclitus, Comparative Toxicogenomics Database, MeSH D019833

Genistein results in decreased expression of protein modified form:
- PTK2 (PMID 15767308)
